Category: Dynein light chain Tctex-type
Organism: Homo sapiens
Source: UniProt family, family

Members (6):
1. DYNLT1, DYNLT2, DYNLT2B, DYNLT3, DYNLT4, DYNLT5